3,5-Dihydroxyphenylglyoxylate
KEGG compound C12325
Also called: 2-(3,5-Dihydroxyphenyl)-2-oxoacetate

## Properties
- Formula: C8H6O5
- Exact mass: 182.0215
- Mol weight: 182.13

## Reactions
- 3,5-Dihydroxyphenylacetyl-CoA + Oxygen <=> 3,5-Dihydroxyphenylglyoxylate + CoA (R06624, EC 1.13.11.80)
- 3,5-Dihydroxy-phenylglycine + 2-Oxoglutarate <=> 3,5-Dihydroxyphenylglyoxylate + L-Glutamate (R06634, EC 2.6.1.103)

## Pathways
- Biosynthesis of vancomycin group antibiotics (map01055)
- Biosynthesis of secondary metabolites (map01110)

## Cross-references
- PubChem: 582715
- ChEBI: 31104
- NIKKAJI: J1.571.742D
